Synthesis of aryl azide photoaffinity probes
Design and synthesis of tag-free photoprobes for the identification of the molecular target for CCG-1423, a novel inhibitor of the Rho/MKL1/SRF signaling pathway. Jessica L Bell, et al. Beilstein J Org Chem. 2013;9:966-973. PMC3678708, SF5
